MNXR169163: reaction in the MetaNetX namespace

Reaction: oxidized [electron-transfer flavoprotein] + pentadecanoyl-CoA = reduced [electron-transfer flavoprotein] + (2E)-pentadecenoyl-CoA
Not balanced or not checked.
Compounds:
- oxidized [electron-transfer flavoprotein] (MNXM1090203; rheaG:10685)
- pentadecanoyl-CoA (MNXM1370960; chebi:74309), C36H60N7O17P3S, charge -4, SMILES CCCCCCCCCCCCCCC(=O)SCCNC(=O)CCNC(=O)[C@H](O)C(C)(C)COP(=O)([O-])OP(=O)([O-])OC[C@H]1O[C@@H](N2C=NC3=C2N=CN=C3N)[C@H](O)[C@@H]1OP(=O)([O-])[O-]
- reduced [electron-transfer flavoprotein] (MNXM1090204; rheaG:10686)
- (2E)-pentadecenoyl-CoA (MNXM1103993; chebi:77545), C36H58N7O17P3S, charge -4, SMILES CCCCCCCCCCCC/C=C/C(=O)SCCNC(=O)CCNC(=O)[C@H](O)C(C)(C)COP(=O)([O-])OP(=O)([O-])OC[C@H]1O[C@@H](N2C=NC3=C2N=CN=C3N)[C@H](O)[C@@H]1OP(=O)([O-])[O-]

The same reaction in each source database:
- Rhea 48204: pentadecanoyl-CoA + oxidized [electron-transfer flavoprotein] + H(+) = (2E)-pentadecenoyl-CoA + reduced [electron-transfer flavoprotein]
